Pathway figure: Function and mechanism of PARP inhibitor in thyroid cancers
Paper: PARP inhibitor shuts down the global translation of thyroid cancer through promoting Pol II binding to DIMT1 pause. Xiukun Hou, et al. Int J Biol Sci. 2023;19(12). PMC10411462, F8
Possible Homo sapiens genes, matched automatically to the figure's text: PARP1, 100187907, DIMT1, RNF146

Caption: Schematic model of the function and mechanism of PARP inhibitor in thyroid cancers. Niraparib not only promotes the DNA damage accumulation in TCs but also inhibits the transcription of DIMT1 through promoting Pol II pausing in a PAR-dependent manner, which leads to a global translation shut-down in TCs. Meanwhile, niraparib activates the NF-κB signaling pathway by inhibiting the PARylation of p65, which decreases its ubiquitination and degradation level through E3 ubiquitin ligase RNF146. Moreover, inhibition of the NF-κB pathway augmented the antitumor effect of niraparib in TCs
